iYali: One carbon pool by folate
Organism: Yarrowia lipolytica
17 reactions and 11 genes.

- 5-formyltetrahydrofolic acid + ATP => 5,10-methenyl-THF + ADP + phosphate in the cytoplasm. 5-formethyltetrahydrofolate cyclo-ligase (EC 6.3.3.2), encoded by YALI0D01309g. Reaction included due to orthology with S. cerevisiae gene, added by getModelFromHomology
- 5,10-methenyl-THF + H2O <=> 10-formyl-THF + H+ in the cytoplasm. methenyltetrahydrofolate cyclohydrolase (EC 1.5.1.5, 3.5.4.9, 6.3.4.3), encoded by YALI0E01056g or YALI0F30745g. Reaction included due to bidirectional BLAST with S. cerevisiae gene, added by getModelFromHomology
- ATP + formate + THF <=> 10-formyl-THF + ADP + phosphate in the cytoplasm. formate-tetrahydrofolate ligase (EC 1.5.1.5, 3.5.4.9, 6.3.4.3), encoded by YALI0E01056g or YALI0F30745g. PMID 10871621, 1916088, 8852837. Reaction included due to bidirectional BLAST with S. cerevisiae gene, added by getModelFromHomology
- 5,10-methylenetetrahydrofolate + NADP(+) <=> 5,10-methenyl-THF + NADPH in the cytoplasm. methylenetetrahydrofolate dehydrogenase (NADP) (EC 1.5.1.5, 3.5.4.9, 6.3.4.3), encoded by YALI0E01056g or YALI0F30745g. Reaction included due to bidirectional BLAST with S. cerevisiae gene, added by getModelFromHomology
- 5,10-methenyl-THF + 5-phospho-ribosyl-glycineamide + H2O => 5'-phosphoribosyl-N-formylglycineamide + 2 H+ + THF in the cytoplasm. empty (EC 2.1.2.2), encoded by YALI0D03069g. Reaction curated by previous model reconstruction (iNL895, iYL619_PCP, etc.)
- L-serine + THF <=> 5,10-methylenetetrahydrofolate + H2O + L-glycine in the cytoplasm. glycine hydroxymethyltransferase (EC 2.1.2.1), encoded by YALI0D22484g or YALI0E16346g. PMID 8852837.
- 5,10-methylenetetrahydrofolate + 2 H+ + NADPH => 5-methyltetrahydrofolate + NADP(+) in the cytoplasm. 5,10-methylenetetrahydrofolate reductase (NADPH) (EC 1.5.1.20), encoded by YALI0B00572g or YALI0B14465g. PMID 21623372. Reaction included due to orthology and bidirectional BLAST with S. cerevisiae gene, added by getModelFromHomology
- dihydrofolic acid + NADP(+) => H+ + NADPH + THF in the cytoplasm. dihydrofolate:NADP+ oxidoreductase (EC 1.5.1.3), encoded by YALI0C12771g. Reaction included from KEGG
- 5,10-methylenetetrahydrofolate + NAD => 5,10-methenyl-THF + NADH in the cytoplasm. methylenetetrahydrofolate dehydrogenase (NAD) (EC 1.5.1.15), encoded by YALI0B12078g. Reaction included due to orthology and bidirectional BLAST with S. cerevisiae gene, added by getModelFromHomology
- dihydrofolic acid + H+ + NADPH => NADP(+) + THF in the cytoplasm. dihydrofolate reductase (EC 1.5.1.3), encoded by YALI0C12771g. Reaction included due to orthology with S. cerevisiae gene, added by getModelFromHomology
- dihydrofolic acid + H+ + NADPH => NADP(+) + THF in the mitochondrion. dihydrofolate reductase (EC 1.5.1.3), encoded by YALI0C12771g. Reaction included due to orthology with S. cerevisiae gene, added by getModelFromHomology
- 5,10-methylenetetrahydrofolate + NADP(+) <=> 5,10-methenyl-THF + NADPH in the mitochondrion. methylenetetrahydrofolate dehydrogenase (NADP) (EC 1.5.1.5, 3.5.4.9, 6.3.4.3), encoded by YALI0E01056g or YALI0F30745g. PMID 10871621, 1916088, 8852837. Reaction included due to bidirectional BLAST with S. cerevisiae gene, added by getModelFromHomology
- 5,10-methenyl-THF + H2O <=> 10-formyl-THF + H+ in the mitochondrion. methenyltetrahydrifikate cyclohydrolase (EC 1.5.1.5, 3.5.4.9, 6.3.4.3), encoded by YALI0E01056g or YALI0F30745g. Reaction included due to bidirectional BLAST with S. cerevisiae gene, added by getModelFromHomology
- ATP + formate + THF <=> 10-formyl-THF + ADP + phosphate in the mitochondrion. formate-tetrahydrofolate ligase (EC 1.5.1.5, 3.5.4.9, 6.3.4.3), encoded by YALI0E01056g or YALI0F30745g. PMID 10871621, 1916088, 8852837. Reaction included due to bidirectional BLAST with S. cerevisiae gene, added by getModelFromHomology
- 10-formyl-THF + Met-tRNA(Met) => fMet-tRNA(fMet) + H+ + THF in the mitochondrion. methionyl-tRNA formyltransferase (EC 2.1.2.9), encoded by YALI0F06820g. Reaction included due to orthology with S. cerevisiae gene, added by getModelFromHomology
- L-serine + THF <=> 5,10-methylenetetrahydrofolate + H2O + L-glycine in the mitochondrion. glycine hydroxymethyltransferase (EC 2.1.2.1), encoded by YALI0D22484g or YALI0E16346g. PMID 22672422, 8852837.
- dihydrofolic acid + NADP(+) => H+ + NADPH + THF in the mitochondrion. dihydrofolate:NADP+ oxidoreductase (EC 1.5.1.3), encoded by YALI0C12771g. Reaction included from KEGG